RHEA:54348: 1-O-hexadecyl-2-acetyl-sn-glycerol + CDP-choline = 1-O-hexadecyl-2-acetyl-sn-glycero-3-phosphocholine + CMP + H(+)

Participants:
- 1-O-hexadecyl-2-acetyl-sn-glycerol [1-O-palmityl-2-acetyl-sn-glycerol]: CHEBI:75936; formula C21H42O4, charge 0; SMILES CCCCCCCCCCCCCCCCOC[C@H](CO)OC(C)=O
- CDP-choline [CDP-choline(1−)]: CHEBI:58779; formula C14H25N4O11P2, charge -1; SMILES C[N+](C)(C)CCOP(=O)([O-])OP(=O)([O-])OC[C@H]1O[C@@H](n2ccc(N)nc2=O)[C@H](O)[C@@H]1O
- 1-O-hexadecyl-2-acetyl-sn-glycero-3-phosphocholine [2-O-acetyl-1-O-hexadecyl-sn-glycero-3-phosphocholine]: CHEBI:44811; formula C26H54NO7P, charge 0; SMILES CCCCCCCCCCCCCCCCOC[C@H](COP(=O)([O-])OCC[N+](C)(C)C)OC(C)=O
- CMP [cytidine 5'-monophosphate(2−)]: CHEBI:60377; formula C9H12N3O8P, charge -2; SMILES Nc1ccn([C@@H]2O[C@H](COP(=O)([O-])[O-])[C@@H](O)[C@H]2O)c(=O)n1
- H(+) [hydron]: CHEBI:15378; formula H, charge 1; SMILES [H+]
Reaction SMILES (left to right): CCCCCCCCCCCCCCCCOC[C@H](CO)OC(C)=O.C[N+](C)(C)CCOP(=O)([O-])OP(=O)([O-])OC[C@H]1O[C@@H](N2C=CC(N)=NC2=O)[C@H](O)[C@@H]1O>>CCCCCCCCCCCCCCCCOC[C@H](COP(=O)([O-])OCC[N+](C)(C)C)OC(C)=O.NC1=NC(=O)N([C@@H]2O[C@H](COP(=O)([O-])[O-])[C@@H](O)[C@H]2O)C=C1.[H+]
Status: approved, chemically balanced.

Enzymes curated in Swiss-Prot (6 proteins, 6 organisms):
- Homo sapiens (Human): CEPT1, Choline/ethanolaminephosphotransferase 1 (Q9Y6K0; physiological direction left-to-right; experimental; PMID:10893425)
- Gallus gallus (Chicken): CEPT1, Choline/ethanolaminephosphotransferase 1 (Q5ZKD1; physiological direction left-to-right; by similarity)
- Mus musculus (Mouse): Cept1, Choline/ethanolaminephosphotransferase 1 (Q8BGS7; physiological direction left-to-right; by similarity)
- Rattus norvegicus (Rat): Cept1, Choline/ethanolaminephosphotransferase 1 (Q6AXM5; physiological direction left-to-right; by similarity)
- Xenopus laevis (African clawed frog): cept1, Choline/ethanolaminephosphotransferase 1 (Q7ZYQ3; physiological direction left-to-right; by similarity)
- Xenopus tropicalis (Western clawed frog) (Silurana tropicalis): cept1, Choline/ethanolaminephosphotransferase 1 (Q28H54; physiological direction left-to-right; by similarity)

Literature: PMID:10893425
